A KEGG ortholog group

[Reactions catalysed]
- (S)-Limonene + Oxygen + [Reduced NADPH---hemoprotein reductase] <=> (-)-trans-Carveol + [Oxidized NADPH---hemoprotein reductase] + H2O (R02468)

[Pathways]
- Monoterpenoid biosynthesis (map00902)
- Limonene and pinene degradation (map00903)
- Microbial metabolism in diverse environments (map01120)

[Functional classification]
- KEGG Orthology (KO) > Brite Hierarchies > Protein families: metabolism > Cytochrome P450
- Enzymes > 1. Oxidoreductases > 1.14  Acting on paired donors, with incorporation or reduction of molecular oxygen > 1.14.14  With reduced flavin or flavoprotein as one donor, and incorporation of one atom of oxygen into the other donor > 1.14.14.51  this ortholog
- Cytochrome P450 > Cytochrome P450, plant type > CYP71 family

The ortholog described above: (S)-limonene 6-monooxygenase
KEGG ortholog K07381
Symbol: CYP71D18
EC: 1.14.14.51

[Cross-references]
- GO: 0018675

[References]
- Lupien S et al. Regiospecific cytochrome P450 limonene hydroxylases from mint (Mentha) species: cDNA isolation, characterization, and functional expression of (-)-4S-limonene-3-hydroxylase and (-)-4S-limonene-6-hydroxylase. Arch Biochem Biophys 368:181-92 (1999) doi:10.1006/abbi.1999.1298
- Wust M et al. Hydroxylation of limonene enantiomers and analogs by recombinant (-)-limonene 3- and 6-hydroxylases from mint (Mentha) species: evidence for catalysis within sterically constrained active sites. Arch Biochem Biophys 387:125-36 (2001) doi:10.1006/abbi.2000.2248
